SURF1 (Homo sapiens): relations recorded in Comparative Toxicogenomics Database

SURF1 is affected by Lactic Acid [PMID 30851411]; N(alpha)-methyl-L-tryptophan [PMID 31054353]; Resveratrol [PMID 24365713]; all-trans-retinoic acid [PMID 15498508]; aristolochic acid A [PMID 33212167]; bisphenol F [PMID 34186270]; cadmium atom [PMID 35301059]; cannabidiol [PMID 27714895]; cisplatin [PMID 27392435]; copper(II) sulfate [PMID 19549813]; cyclosporin A [PMID 25562108]; dicrotophos [PMID 28302478]; doxorubicin [PMID 29803840]; hydrogen peroxide [PMID 21179406]; ivermectin [PMID 32959892]; lipopolysaccharide [PMID 31059760]; paracetamol [PMID 25704631, 31059760]; sunitinib [PMID 31533062]; tamibarotene [PMID 15498508]; thapsigargin [PMID 22378314].